Regulon: oxyR regulon
Organism: Corynebacterium glutamicum ATCC 13032
Source: CoryneRegNet 7
Regulator gene: cg2109

Repressed targets (23):
- katA (cg0310): site tgtagactatcaa and tcaatcagactta and taatccataggta and taggtaaccctca and taaccctcataaa, experimental, PMID 23621709, 25107507
- cg1293: experimental, PMID 25107507
Operon starting at cg1301
  - cydA (cg1301): site taagaagctctta and tcttcgttttgta and ttttgtatcgata and ttgtatcgataaa and tttgtatcgataa and tcgataaatgcaatcga, experimental, PMID 23621709, 25107507
  - cydD (cg1299): experimental, PMID 25107507
  - cydC (cg1298): experimental, PMID 25107507
  - cydB (cg1300): experimental, PMID 25107507
- cg1695: experimental, PMID 25107507
Operon starting at cg1765
  - cg1759: experimental, PMID 25107507
  - sufD (cg1763): experimental, PMID 25107507
  - cg1765: experimental, PMID 25107507
  - nifS2 (cg1761): experimental, PMID 25107507
  - cg1760: experimental, PMID 25107507
  - sufC (cg1762): experimental, PMID 25107507
  - sufB (cg1764): experimental, PMID 25107507
- hemH (cg1734): experimental, PMID 25107507
- proP (cg3395): experimental, PMID 25107507
- cg0311: experimental, PMID 25107507
- cg1292: experimental, PMID 25107507
- oxyR (cg2109): experimental, PMID 25107507
- ftn (cg2782): site tttattgccctaa and ttattgccctaaa and ttgccctaaatta and taaattatcgcca and tcatttagagaaa, experimental, PMID 23621709, 25107507
- cg1294: experimental, PMID 25107507
- cg1746: experimental, PMID 25107507
- dps (cg3327): site taagcttaggcta and taagagtcggtga and tgacaatttatca and tcaagcagtgcta, experimental, PMID 23621709, 25107507
